# probable permease of ABC transporter (PA0185); also called atsB

Organism: Pseudomonas aeruginosa PAO1
Location: Cytoplasmic Membrane
General function: transport